A drug

Properties
Formula: C12H14BNO5
Exact mass: 263.0965
Mol weight: 263.06

Efficacy
Antibacterial, beta-Lactamase inhibitor

Targets
beta-lactamases

Class
Antibacterial
DG01479  beta-Lactamase inhibitor

This drug is Ledaborbactam (USAN/INN).
KEGG drug D12471

Classification
Drug groups > Antibacterial > DG01479  beta-Lactamase inhibitor > DG03246  Ledaborbactam

Comment
Treatment of infections
Chemical structure group: DG03246

Cross-references
CAS: 1842397-36-7
PubChem: 497620884
